Organism: Homo sapiens
Source: OmniPath curated transcription factor targets

Targets, with the resources that list them (1):
- KCND2 (potassium voltage-gated channel subfamily D member 2): CollecTRI, ExTRI, GEREDB, NTNU.Curated, SIGNOR; PMID 16239150, 18815185

Transcription factor: IRX5 (iroquois homeobox 5)
